Text mining of the figure suggests these Homo sapiens genes: TNF, LIN28B, PRDM16, UCP1, WNT3A, STAT3, WNT10B, MMP1, FABP4, CXCL1, CXCL2, PDE3B, PLOD2, LRP1

Caption: The mechanisms involved in CAAs differentiation in CRC. Tumor-derived Il-6 activates the lipolysis cascade in peritumoral white adipocytes through AMPK signaling pathway that increases the adipose triglyceride lipase (ATGL) and the free fatty acids (FFAs) release in TME. ZAG released by cancer cells stimulate lipid decomposition by ATGL and HSL-increased expression via MAPK signaling pathway. In addition, ERK1/2 and JNK mediated pathways induce PDE3B- and PLIN-decreased expression that promote CAAs differentiation. Tumor-derived TNF-α induces metabolic remodeling in adipose tissue by increasing iNOS/NO through cAMP/cGMP pathway signaling activation. PAI-1 activates LRP 1-dependent PI3K/AKT signaling axis and promotes the activation of PLOD2 in CAAs. Tumor-derived miRNAs are also involved in metabolic remodeling and CAAs differentiation through AMPK, NK-kB, and MAP3K8-Erk1/2-PPARγ signaling axis activation. Moreover, active recruitment of adipocytes by TME is another potential mechanism of CAAs differentiation in CRC. AMPK—AMP-activated protein kinase; ATGL—adipose triglyceride lipase; CAAs—cancer-associated adipocytes; C/EBPα: CCAAT-enhancer-binding protein α; cAMP—cyclic adenosine monophosphate; cGMP—cyclic guanosine monophosphate; CRC—colorectal carcinoma; CXCL—chemokine (C-X-C motif) ligand; ERK1/2—Ras-dependent extracellular signal-regulated kinases 1/2; FABP4—fatty acid binding protein 4; FFAs—free fatty acid; GLUT4—insulin-responsive glucose transporter 4; HSL—hormone-sensitive lipase; JNK—c-Jun N-terminal kinase; IL-6—Interleukin 6; IL-8—interleukin 8; iNOS—nitric oxide synthase; MAPK—mitogen-activated protein kinases; miRNA—microRNA; MMP11—matrix metalloproteinase 11; NO—nitric oxide; PAI-1—plasminogen activator inhibitor type 1; NK-kB—Nuclear factor-κB; PDE3B—phosphodiesterase 3B; PI3K/AKT—phosphatidylinositol 3-kinase/protein kinase B; PLIN—lipid droplet-associated protein; PLOD2—procollagen-Lysine,2-oxoglutarate 5-dioxygenase 2; PPARɣ—peroxisome proliferator-activated receptor gamma; PRDM16—PR domain zinc finger protein 16; STAT3—signal transducer and activator of transcription 3; TME—tumor microenvironment; TNF-α—tumor necrosis factor α; UCP1—uncoupling protein1; Wnt/-catenin—wingless-type MMTV integration site family/-catenin signaling pathways; ZAG—zinc-α2-glycoprotein; ↑—increase; ↓—decrease; ?—working hypothesis.
Paper: Multi-Faceted Role of Cancer-Associated Adipocytes in Colorectal Cancer. Adriana Grigoraș, et al. Biomedicines. 2023 Sep;11(9):2401. PMC10525260, F3
Pathway figure: Multi-Faceted Role of Cancer-Associated Adipocytes in Colorectal Cancer
